EC 1.4.3.3: D-amino-acid oxidase (BRENDA) (part 12 of 19)
Reaction: a D-amino acid + H2O + O2 = a 2-oxo carboxylate + NH3 + H2O2

kcat (continued):
- 31 s-1 for D-Trp (mutant enzyme F258S, in 50 mM potassium phosphate buffer, pH 8.0, at 30°C); Trigonopsis variabilis [Komarova 2012]
- 31.4 s-1 for D-Val (at pH 8.0 and 60°C); Rubrobacter xylanophilus [Takahashi 2014]
- 33 s-1 for D-Trp (mutant enzyme F258Y, in 50 mM potassium phosphate buffer, pH 8.0, at 30°C); Trigonopsis variabilis [Komarova 2012]
- 33.8 s-1 for D-alanine (free enzyme); Rhodotorula toruloides [Hsieh 2009]
- 330 s-1 for D-alanine (pH 8.5, 15°C, wild-type enzyme); Rhodotorula toruloides [Rosini 2009, Saam 2010]
- 34.5 s-1 for D-Ser (pH 8.0, 37°C); Cyprinus carpio [Sarower 2005]
- 345 s-1 for D-alanine; Rhodotorula toruloides [Pollegioni 1993a, Pilone 2000]
- 350 s-1 for D-Ala (pH 8.5, 25°C, wild-type enzyme); Rhodotorula toruloides [Boselli 2004, Boselli 2002]
- 350 s-1 for D-alanine; Rhodotorula toruloides [Pilone 2000]
- 350 s-1 for D-alanine (at pH 8.3 and 25°C); Rhodotorula toruloides [Pollegioni 2007b]
- 350 s-1 for D-alanine (wild-type); Rhodotorula toruloides [Molla 2000]
- 350 s-1 for O2 (pH 8.5, 25°C, wild-type enzyme); Rhodotorula toruloides [Boselli 2004, Boselli 2002]
- 36.67 s-1 for cephalosporin C (recombinant mutant F54Y, pH 7.5, 22°C); Trigonopsis variabilis [Wong 2010]
- 370 s-1 for D-alanine (pH 8.5, 15°C, mutant S19G/S120P/Q144R/K321M/A345V); Rhodotorula toruloides [Rosini 2009]
- 39 s-1 for cephalosporin C (pH 8.5, 25°C); Sus scrofa [Pollegioni 2004]
- 4 s-1 for D-Arg (mutant enzyme E220D/Y224G); Sus scrofa [Setoyama 2006]
- 4 s-1 for D-Arg (mutant enzyme G222D/Y224G); Sus scrofa [Setoyama 2006]
- 4 s-1 for D-serine (in 50 mM sodium diphosphate buffer (pH 8.3) at 25°C); Homo sapiens [Kawazoe 2007a]
- 4.2 s-1 for D-alanine (mutant Y223S); Rhodotorula toruloides [Pilone 2000]
- 4.33 s-1 for (RS)-1-(4-chlorophenyl)-1-phenylmethanamine (mutant I230F/R283G, 30°C, pH 8.0); Sus scrofa [Yasukawa 2018]
- 4.33 s-1 for D-Pro (mutant enzyme E220D/Y224G); Sus scrofa [Setoyama 2006]
- 4.4 s-1 for cephalosporin C (mutant enzyme Q339E, in 50 mM sodium diphosphate, pH 8.5, at air (21%) oxygen saturation, at 25°C, apparent value); Rhodotorula toruloides [Boselli 2007]
- 40 s-1 for O2 (in 75 mM sodium diphosphate buffer (pH 8.3) at 25°C); Rattus norvegicus [Frattini 2011]
- 40.5 s-1 for D-Dopa (pH 8.5, 25°C); Homo sapiens [Murtas 2017]
- 41.7 s-1 for D-valine; Trigonopsis variabilis [Pollegioni 1993a]
- 42 s-1 for D-Met (mutant enzyme F258S, in 50 mM potassium phosphate buffer, pH 8.0, at 30°C); Trigonopsis variabilis [Komarova 2012]
- 42.3 s-1 for D-Lys (pH 8.0, 37°C); Cyprinus carpio [Sarower 2005]
- 42.4 s-1 for D-Trp (wild type enzyme, in 50 mM potassium phosphate buffer, pH 8.0, at 30°C); Trigonopsis variabilis [Komarova 2012]
- 43.3 s-1 for D-Pro (at pH 8.5 and 37°C); Sus scrofa [Liu 2017]
- 4300 s-1 for cephalosporin C (pH 8.5, 25°C); Trigonopsis variabilis [Pollegioni 2004]
- 44 s-1 for D-alanine (immobilized enzyme, in 100 mM potassium phosphate buffer, pH 8.0, at 25°C); Trigonopsis variabilis [Wang 2008b]
- 440 s-1 for D-Ala (pH 8.5, 25°C); Sus scrofa [Pollegioni 2004]
- 4400 s-1 for cephalosporin C (pH 8.5, 25°C); Rhodotorula toruloides [Pollegioni 2004]
- 45.6 s-1 for D-arginine (pH 8, 55°C); Rasamsonia emersonii [Shimekake 2019]
- 46 s-1 for D-alanine (apparent value, at 25°C); Trigonopsis variabilis [Pollegioni 2007a]
- 46 s-1 for D-Leu (mutant enzyme F258Y, in 50 mM potassium phosphate buffer, pH 8.0, at 30°C); Trigonopsis variabilis [Komarova 2012]
- 4600 s-1 for D-Met (pH 8.5, 25°C, wild-type enzyme); Rhodotorula toruloides [Sacchi 2002]
- 4640 s-1 for D-Pro (pH 8.5, 25°C, wild-type enzyme); Rhodotorula toruloides [Sacchi 2002]
- 47 s-1 for D-proline (in 75 mM sodium diphosphate buffer (pH 8.3) at 25°C); Rattus norvegicus [Frattini 2011]
- 47.1 s-1 for D-Phe (mutant enzyme F258S, in 50 mM potassium phosphate buffer, pH 8.0, at 30°C); Trigonopsis variabilis [Komarova 2012]
- 47.5 s-1 for D-methionine (mutant Y228F); Sus scrofa [Pollegioni 1994]
- 48 s-1 for D-alanine (mutant enzyme S335G, in 50 mM sodium diphosphate, pH 8.5, at air (21%) oxygen saturation, at 25°C, apparent value); Rhodotorula toruloides [Boselli 2007]
- 48.8 s-1 for D-phenylalanine (mutant Y224F); Sus scrofa [Pollegioni 1994]
- 4880 s-1 for D-Ala (pH 8.5, 25°C); Rhodotorula toruloides [Pollegioni 2004]
- 5 s-1 for D-alanine (mutant Y228F); Sus scrofa [Pollegioni 1994]
- 5 s-1 for D-Lys (mutant enzyme G222D/Y224G); Sus scrofa [Setoyama 2006]
- 5 s-1 for D-Lys (mutant enzyme R221D/Y224G); Sus scrofa [Setoyama 2006]
- 5.19 s-1 for D-phenylalanine (wild-type, 30°C, pH 8.0); Sus scrofa [Yasukawa 2018]
- 5.2 s-1 for D-Ala (pH 8.5, 25°C); Homo sapiens [Molla 2006]
- 5.2 s-1 for D-alanine (apparent value, at 25°C); Homo sapiens [Pollegioni 2007a]
- 5.2 s-1 for D-alanine (at pH 7.0 and 25°C); Homo sapiens [Sacchi 2012]
- 5.48 s-1 for (RS)-1-(4-chlorophenyl)-1-phenylmethanamine (mutant I230C/R283G, 30°C, pH 8.0); Sus scrofa [Yasukawa 2018]
- 5.5 s-1 for D-Ala (pH 8.3, 25°C); Homo sapiens [Kawazoe 2006]
- 50 s-1 for cephalosporin C (mutant enzyme S335G, in 50 mM sodium diphosphate, pH 8.5, at air (21%) oxygen saturation, at 25°C, apparent value); Rhodotorula toruloides [Boselli 2007]
- 50 s-1 for D-Asn (mutant enzyme F258Y, in 50 mM potassium phosphate buffer, pH 8.0, at 30°C); Trigonopsis variabilis [Komarova 2012]
- 50.2 s-1 for D-Pro (at pH 7.5 and 37°C); Sus scrofa [Liu 2017]
- 5000 s-1 for D-Ala (pH 8.5, 25°C, wild-type enzyme); Rhodotorula toruloides [Sacchi 2002]
- 51 s-1 for D-alanine (immobilized enzyme, in 100 mM potassium phosphate buffer, pH 8.0, at 25°C); Rhodotorula toruloides [Wang 2008b]
- 52.4 s-1 for D-alanine (free enzyme, in 100 mM potassium phosphate buffer at pH 8.0 and 25°C); Rhodotorula toruloides [Kuan 2008]
- 52.5 s-1 for D-alanine; Trigonopsis variabilis [Pollegioni 1993a]
- 523 s-1 for D-valine; Rhodotorula toruloides [Pollegioni 1992]
- 53 s-1 for D-alanine (at pH 8.3 and 25°C); Trigonopsis variabilis [Pollegioni 2007b]
- 53 s-1 for D-Tyr (at pH 8.0 and 60°C); Rubrobacter xylanophilus [Takahashi 2014]
- 53.33 s-1 for D-Phe (mutant enzyme E220D/Y224G); Sus scrofa [Setoyama 2006]
- 55 s-1 for cephalosporin C (free enzyme, in 100 mM potassium phosphate buffer, pH 8.0, at 25°C); Trigonopsis variabilis [Wang 2008b]
- 55 s-1 for cephalosporin C (native enzyme, at 37°C); Trigonopsis variabilis [Wang 2008a]
- 55.9 s-1 for D-phenylalanine (wild-type); Sus scrofa [Pollegioni 1994]
- 56 s-1 for D-Leu (mutant enzyme F258S, in 50 mM potassium phosphate buffer, pH 8.0, at 30°C); Trigonopsis variabilis [Komarova 2012]
- 57 s-1 for cephalosporin C (immobilized enzyme, in 100 mM potassium phosphate buffer, pH 8.0, at 25°C); Rhodotorula toruloides [Wang 2008b]
- 58.8 s-1 for D-Phe (mutant enzyme F258A, in 50 mM potassium phosphate buffer, pH 8.0, at 30°C); Trigonopsis variabilis [Komarova 2012]
- 6 s-1 for D-Aspartate (mutant enzyme Y238R, in 50 mM sodium diphosphate, pH 8.5, at air (21%) oxygen saturation, at 25°C, apparent value); Rhodotorula toruloides [Boselli 2007]
- 6 s-1 for D-valine (D isotope); Rhodotorula toruloides [Pollegioni 1993a]
- 6.01 s-1 for (RS)-1-(4-chlorophenyl)-1-phenylmethanamine (mutant I230A/R283G, 30°C, pH 8.0); Sus scrofa [Yasukawa 2018]
- 6.08 s-1 for D-serine (mutant P219L, pH 8.0, 25°C); Homo sapiens [Rachadech 2020]
- 6.167 s-1 for cephalosporin C (recombinant wild-type enzyme, pH 7.5, 22°C); Trigonopsis variabilis [Wong 2010]
- 6.4 s-1 for D-serine (in 75 mM sodium diphosphate buffer (pH 8.3) at 25°C); Rattus norvegicus [Frattini 2011]
- 6.5 s-1 for D-Ala (wild-type enzyme); Sus scrofa [Setoyama 2006]
- 6.5 s-1 for D-arginine (mutant enzyme Q339E, in 50 mM sodium diphosphate, pH 8.5, at air (21%) oxygen saturation, at 25°C, apparent value); Rhodotorula toruloides [Boselli 2007]
- 6.55 s-1 for D-serine (wild-type, pH 8.0, 25°C); Homo sapiens [Rachadech 2020]
- 6.6 s-1 for D-phenylalanine (at pH 7.0 and 25°C); Homo sapiens [Sacchi 2012]
- 6.7 s-1 for D-Asp (pH 8.5, 25°C); Homo sapiens [Molla 2006]
- 6.7 s-1 for D-Aspartate (at pH 7.0 and 25°C); Homo sapiens [Sacchi 2012]
- 6.71 s-1 for L-Pro (at pH 8.0 and 37°C); Sus scrofa [Liu 2017]
- 6.83 s-1 for D-Met (wild-type enzyme); Sus scrofa [Setoyama 2006]
- 6.9 s-1 for D-alanine (mutant enzyme M213E, in 50 mM sodium diphosphate, pH 8.5, at air (21%) oxygen saturation, at 25°C, apparent value); Rhodotorula toruloides [Boselli 2007]
- 60 s-1 for D-alanine (free enzyme, in 100 mM potassium phosphate buffer, pH 8.0, at 25°C); Rhodotorula toruloides [Wang 2008b]
- 60 s-1 for D-alanine (native enzyme, at 37°C); Rhodotorula toruloides [Wang 2008a]
- 60 s-1 for D-Glu (pH 8.5, 25°C, wild-type enzyme); Rhodotorula toruloides [Sacchi 2002]
- 62.4 s-1 for D-Asn (wild type enzyme, in 50 mM potassium phosphate buffer, pH 8.0, at 30°C); Trigonopsis variabilis [Komarova 2012]
- 63 s-1 for D-Met (mutant enzyme F258A, in 50 mM potassium phosphate buffer, pH 8.0, at 30°C); Trigonopsis variabilis [Komarova 2012]
- 63 s-1 for D-Phe (mutant enzyme F258Y, in 50 mM potassium phosphate buffer, pH 8.0, at 30°C); Trigonopsis variabilis [Komarova 2012]
- 630 s-1 for D-Ala (pH 8.5, 25°C, mutant enzyme M213R); Rhodotorula toruloides [Sacchi 2002]
- 64 s-1 for cephalosporin C (double fusion enzyme, at 37°C); Trigonopsis variabilis [Wang 2008a]
- 66.6 s-1 for D-Leu (mutant enzyme F258A, in 50 mM potassium phosphate buffer, pH 8.0, at 30°C); Trigonopsis variabilis [Komarova 2012]
- 67 s-1 for D-alanine (mutant enzyme Y223F, in 50 mM sodium diphosphate, pH 8.5, at air (21%) oxygen saturation, at 25°C, apparent value); Rhodotorula toruloides [Boselli 2007]
- 680 s-1 for D-Met (pH 8.5, 25°C, mutant enzyme M213R); Rhodotorula toruloides [Sacchi 2002]
- 7 s-1 for cephalosporin C (mutant enzyme S335R, in 50 mM sodium diphosphate, pH 8.5, at air (21%) oxygen saturation, at 25°C, apparent value); Rhodotorula toruloides [Boselli 2007]
- 7.1 s-1 for D-phenylalanine (mutant Y228F); Sus scrofa [Pollegioni 1994]
- 7.3 s-1 for cephalosporin C (mutant enzyme M213E, in 50 mM sodium diphosphate, pH 8.5, at air (21%) oxygen saturation, at 25°C, apparent value); Rhodotorula toruloides [Boselli 2007]
- 7.3 s-1 for D-alanine (apparent value, at 25°C); Sus scrofa [Pollegioni 2007a]
- 7.3 s-1 for D-arginine (mutant enzyme Y223F, in 50 mM sodium diphosphate, pH 8.5, at air (21%) oxygen saturation, at 25°C, apparent value); Rhodotorula toruloides [Boselli 2007]
- 7.33 s-1 for D-alanine (D isotope); Trigonopsis variabilis [Pollegioni 1993a]
- 7.5 s-1 for D-Arg (mutant enzyme R221D/Y224G); Sus scrofa [Setoyama 2006]
- 7.6 s-1 for D-Thr (at pH 8.0 and 60°C); Rubrobacter xylanophilus [Takahashi 2014]
- 7.7 s-1 for D-Trp (mutant enzyme F258A, in 50 mM potassium phosphate buffer, pH 8.0, at 30°C); Trigonopsis variabilis [Komarova 2012]
- 7.8 s-1 for cephalosporin C (mutant enzyme Y228F, in 50 mM sodium diphosphate, pH 8.5, at air (21%) oxygen saturation, at 25°C, apparent value); Rhodotorula toruloides [Boselli 2007]
- 70 s-1 for cephalosporin C (free enzyme, in 100 mM potassium phosphate buffer, pH 8.0, at 25°C); Rhodotorula toruloides [Wang 2008b]
- 70 s-1 for cephalosporin C (native enzyme, at 37°C); Rhodotorula toruloides [Wang 2008a]
- 70.8 s-1 for D-alanine (D isotope); Rhodotorula toruloides [Pollegioni 1993a]
- 72 s-1 for cephalosporin C (wild type enzyme, in 50 mM sodium diphosphate, pH 8.5, at air (21%) oxygen saturation, at 25°C, apparent value); Rhodotorula toruloides [Boselli 2007]
- 72 s-1 for D-Tyr (mutant enzyme F258S, in 50 mM potassium phosphate buffer, pH 8.0, at 30°C); Trigonopsis variabilis [Komarova 2012]
- 721 s-1 for D-alanine; Rhodotorula toruloides [Pollegioni 1992]
- 737 s-1 for cephalosporin C; Rhodotorula toruloides [Pilone 2000]
- 74 s-1 for D-alanine (free enzyme, in 100 mM potassium phosphate buffer, pH 8.0, at 25°C); Trigonopsis variabilis [Wang 2008b]
- 74 s-1 for D-alanine (native enzyme, at 37°C); Trigonopsis variabilis [Wang 2008a]
- 75 s-1 for D-alanine (mutant enzyme S335H, in 50 mM sodium diphosphate, pH 8.5, at air (21%) oxygen saturation, at 25°C, apparent value); Rhodotorula toruloides [Boselli 2007]
- 75 s-1 for D-methionine (recombinant mutant C108D, pH 7.5, 37°C, with O2); Trigonopsis variabilis [Mueller 2010]
- 76.7 s-1 for D-Ile (pH 8.0, 37°C); Cyprinus carpio [Sarower 2005]
- 78 s-1 for D-alanine (double fusion enzyme, at 37°C); Rhodotorula toruloides [Wang 2008a]
- 79 s-1 for N-Methyl-D-aspartate (pH 8.5, 25°C, mutant enzyme M213R); Rhodotorula toruloides [Sacchi 2002]
- 8.3 s-1 for D-alanine (mutant P219L, pH 8.0, 25°C); Homo sapiens [Rachadech 2020]
- 8.5 s-1 for D-alanine (wild-type); Sus scrofa [Setoyama 2002]
- 8.5 s-1 for D-phenylalanine (in 75 mM sodium diphosphate buffer (pH 8.3) at 25°C); Rattus norvegicus [Frattini 2011]
- 8.6 s-1 for D-arginine (mutant enzyme S335G, in 50 mM sodium diphosphate, pH 8.5, at air (21%) oxygen saturation, at 25°C, apparent value); Rhodotorula toruloides [Boselli 2007]
- 8.6 s-1 for D-cysteine (pH 8.5, 25°C); Homo sapiens [Murtas 2017]
- 8.67 s-1 for D-valine (D isotope); Trigonopsis variabilis [Pollegioni 1993a]
- 80 s-1 for cephalosporin C (double fusion enzyme, at 37°C); Rhodotorula toruloides [Wang 2008a]
- 80 s-1 for D-alanine (apparent value, at 25°C); [Candida] boidinii [Pollegioni 2007a]
- 80.5 s-1 for D-Met (wild type enzyme, in 50 mM potassium phosphate buffer, pH 8.0, at 30°C); Trigonopsis variabilis [Komarova 2012]
- 81 s-1 for D-alanine (wild type enzyme, in 50 mM sodium diphosphate, pH 8.5, at air (21%) oxygen saturation, at 25°C, apparent value); Rhodotorula toruloides [Boselli 2007]
- 82 s-1 for D-Ala (pH 8.5, 25°C, mutant enzyme S335G); Rhodotorula toruloides [Boselli 2004]
- 82 s-1 for O2 (pH 8.5, 25°C, mutant enzyme S335G); Rhodotorula toruloides [Boselli 2004]
- 83.7 s-1 for D-proline (mutant Y224F); Sus scrofa [Pollegioni 1994]
- 85 s-1 for D-alanine (apparent value, at 25°C); Rhodotorula toruloides [Pollegioni 2007a]
- 85.3 s-1 for D-Val (wild type enzyme, in 50 mM potassium phosphate buffer, pH 8.0, at 30°C); Trigonopsis variabilis [Komarova 2012]
- 87.2 s-1 for D-proline (wild-type); Sus scrofa [Pollegioni 1994]
- 88 s-1 for (R)-alpha-methylbenzylamine (mutant Y228L/R283G, pH 8, 25°C); Sus scrofa [Trimmer 2017]
- 88 s-1 for D-alanine (double fusion enzyme, at 37°C); Trigonopsis variabilis [Wang 2008a]
- 89 s-1 for D-Met (mutant enzyme F258Y, in 50 mM potassium phosphate buffer, pH 8.0, at 30°C); Trigonopsis variabilis [Komarova 2012]
- 9 s-1 for D-Met (mutant enzyme R221D/Y224G); Sus scrofa [Setoyama 2006]
- 9.2 s-1 for D-alanine (mutant enzyme S335R, in 50 mM sodium diphosphate, pH 8.5, at air (21%) oxygen saturation, at 25°C, apparent value); Rhodotorula toruloides [Boselli 2007]
- 9.4 s-1 for L-Ala (at pH 9.8 and 37°C); Sus scrofa [Liu 2017]
- 9.48 s-1 for D-alanine (wild-type, pH 8.0, 25°C); Homo sapiens [Rachadech 2020]
- 9.7 s-1 for D-proline (mutant T317A); Sus scrofa [Setoyama 2002]
- 9.93 s-1 for (1R)-1-phenylethan-1-amine (mutant Y228L/R283G, 30°C, pH 8.0); Sus scrofa [Yasukawa 2018]
- 90.7 s-1 for D-glutamate (pH 8, 55°C); Rasamsonia emersonii [Shimekake 2019]
- 92 s-1 for D-methionine (mutant Y224F); Sus scrofa [Pollegioni 1994]
- 95 s-1 for D-alanine (apparent value, at 25°C); Cyprinus carpio [Pollegioni 2007a]
- 95 s-1 for D-alanine (apparent value, reconstituted holoenzyme at pH 8.0 and 30°C); Trigonopsis variabilis [Arroyo 2007]
- 975 s-1 for D-Glu (pH 8.5, 25°C, mutant enzyme M213R); Rhodotorula toruloides [Sacchi 2002]

kcat/KM:
- 0.003 mM-1 s-1 for D-Aspartate (at pH 7.0 and 25°C); Homo sapiens [Sacchi 2012]
- 0.005 mM-1 s-1 for glycine (at pH 7.0 and 25°C); Homo sapiens [Sacchi 2012]
- 0.008 mM-1 s-1 for (1R)-1-phenylethan-1-amine (mutant I230F/R283G, 30°C, pH 8.0); Sus scrofa [Yasukawa 2018]
- 0.009 mM-1 s-1 for D-cycloserine (pH 8.5, 25°C); Homo sapiens [Murtas 2017]
- 0.016 mM-1 s-1 for (1R)-1-phenylethan-1-amine (mutant I230C/R283G, 30°C, pH 8.0); Sus scrofa [Yasukawa 2018]
- 0.02 mM-1 s-1 for D-serine (in 75 mM sodium diphosphate buffer (pH 8.3) at 25°C); Rattus norvegicus [Frattini 2011]
- 0.048 mM-1 s-1 for (1R)-1-phenylethan-1-amine (mutant I230A/R283G, 30°C, pH 8.0); Sus scrofa [Yasukawa 2018]
- 0.12 mM-1 s-1 for D-Lys (wild type enzyme, in 50 mM potassium phosphate buffer, pH 8.0, at 30°C); Trigonopsis variabilis [Komarova 2012]
- 0.14 mM-1 s-1 for D-kynurenine (pH 8.5, 25°C); Homo sapiens [Murtas 2017]
- 0.141 mM-1 s-1 for 1,1-diphenylmethanamine (mutant I230F/R283G, 30°C, pH 8.0); Sus scrofa [Yasukawa 2018]
- 0.16 mM-1 s-1 for D-Thr (wild type enzyme, in 50 mM potassium phosphate buffer, pH 8.0, at 30°C); Trigonopsis variabilis [Komarova 2012]
- 0.2 mM-1 s-1 for D-alanine (in 75 mM sodium diphosphate buffer (pH 8.3) at 25°C); Rattus norvegicus [Frattini 2011]
- 0.21 mM-1 s-1 for (1R)-1-phenylethan-1-amine (mutant R283G, 30°C, pH 8.0); Sus scrofa [Yasukawa 2018]
- 0.215 mM-1 s-1 for D-phenylalanine (mutant Y228L, 30°C, pH 8.0); Sus scrofa [Yasukawa 2018]
- 0.24 mM-1 s-1 for D-phenylalanine (in 75 mM sodium diphosphate buffer (pH 8.3) at 25°C); Rattus norvegicus [Frattini 2011]
- 0.25 mM-1 s-1 for D-tryptophan (in 75 mM sodium diphosphate buffer (pH 8.3) at 25°C); Rattus norvegicus [Frattini 2011]
- 0.25 mM-1 s-1 for D-Val (mutant enzyme F258S, in 50 mM potassium phosphate buffer, pH 8.0, at 30°C); Trigonopsis variabilis [Komarova 2012]
- 0.36 mM-1 s-1 for D-Val (mutant enzyme F258A, in 50 mM potassium phosphate buffer, pH 8.0, at 30°C); Trigonopsis variabilis [Komarova 2012]
- 0.4 mM-1 s-1 for D-serine (at pH 7.0 and 25°C); Homo sapiens [Sacchi 2012]
- 0.55 mM-1 s-1 for D-proline (in 75 mM sodium diphosphate buffer (pH 8.3) at 25°C); Rattus norvegicus [Frattini 2011]
- 0.56 mM-1 s-1 for D-Ser (wild type enzyme, in 50 mM potassium phosphate buffer, pH 8.0, at 30°C); Trigonopsis variabilis [Komarova 2012]
- 0.59 mM-1 s-1 for D-Asn (mutant enzyme F258A, in 50 mM potassium phosphate buffer, pH 8.0, at 30°C); Trigonopsis variabilis [Komarova 2012]
- 0.629 mM-1 s-1 for 1,1-diphenylmethanamine (mutant I230A/R283G, 30°C, pH 8.0); Sus scrofa [Yasukawa 2018]
- 0.83 mM-1 s-1 for (1R)-1-(2-naphthyl)ethylamine (mutant Y228L/F242I/R283G, pH not specified in the publication, temperature not specified in the publication); Sus scrofa [Yasukawa 2020]
- 0.931 mM-1 s-1 for D-Thr (at pH 8.0 and 60°C); Rubrobacter xylanophilus [Takahashi 2014]
- 1.04 mM-1 s-1 for D-phenylalanine (wild-type, 30°C, pH 8.0); Sus scrofa [Yasukawa 2018]
- 1.15 mM-1 s-1 for (RS)-1-(4-chlorophenyl)-1-phenylmethanamine (mutant I230F/R283G, 30°C, pH 8.0); Sus scrofa [Yasukawa 2018]
- 1.26 mM-1 s-1 for (1R)-1-phenylethan-1-amine (mutant Y228L/R283G, 30°C, pH 8.0); Sus scrofa [Yasukawa 2018]
- 1.3 mM-1 s-1 for D-proline (at pH 7.0 and 25°C); Homo sapiens [Sacchi 2012]
- 1.45 mM-1 s-1 for 1,1-diphenylmethanamine (mutant I230C/R283G, 30°C, pH 8.0); Sus scrofa [Yasukawa 2018]
- 1.53 mM-1 s-1 for D-serine (wild-type, pH 8.0, 25°C); Homo sapiens [Rachadech 2020]
- 1.7 mM-1 s-1 for D-Asn (mutant enzyme F258Y, in 50 mM potassium phosphate buffer, pH 8.0, at 30°C); Trigonopsis variabilis [Komarova 2012]
- 1.85 mM-1 s-1 for (RS)-1-(4-chlorophenyl)-1-phenylmethanamine (mutant I230C/R283G, 30°C, pH 8.0); Sus scrofa [Yasukawa 2018]
- 12 mM-1 s-1 for D-Trp (mutant enzyme F258Y, in 50 mM potassium phosphate buffer, pH 8.0, at 30°C); Trigonopsis variabilis [Komarova 2012]
- 12.7 mM-1 s-1 for D-Met (mutant enzyme F258S, in 50 mM potassium phosphate buffer, pH 8.0, at 30°C); Trigonopsis variabilis [Komarova 2012]
- 13.38 mM-1 s-1 for D-alanine (wild-type, pH 8.0, 25°C); Homo sapiens [Rachadech 2020]
- 13.8 mM-1 s-1 for D-alanine (immobilized enzyme); Rhodotorula toruloides [Hsieh 2009]
- 14.5 mM-1 s-1 for D-Dopa (at pH 7.0 and 25°C); Homo sapiens [Sacchi 2012]
- 14.6 mM-1 s-1 for D-cysteine (pH 8.5, 25°C); Homo sapiens [Murtas 2017]
- 14.8 mM-1 s-1 for D-Asn (Km less than 14.8 mM-1 s-1, mutant enzyme F258S, in 50 mM potassium phosphate buffer, pH 8.0, at 30°C); Trigonopsis variabilis [Komarova 2012]
- 15.67 mM-1 s-1 for cephalosporin C (recombinant mutant F54A, pH 7.5, 22°C); Trigonopsis variabilis [Wong 2010]
- 153 mM-1 s-1 for D-methionine (recombinant mutant C108S, pH 7.5, 37°C); Trigonopsis variabilis [Mueller 2010]
- 17 mM-1 s-1 for D-Trp (mutant enzyme F258A, in 50 mM potassium phosphate buffer, pH 8.0, at 30°C); Trigonopsis variabilis [Komarova 2012]
- 175 mM-1 s-1 for D-Met (wild type enzyme, in 50 mM potassium phosphate buffer, pH 8.0, at 30°C); Trigonopsis variabilis [Komarova 2012]
- 18.33 mM-1 s-1 for cephalosporin C (recombinant mutant F54S, pH 7.5, 22°C); Trigonopsis variabilis [Wong 2010]
- 18.52 mM-1 s-1 for D-alanine (mutant P219L, pH 8.0, 25°C); Homo sapiens [Rachadech 2020]
- 183 mM-1 s-1 for D-Tyr (mutant enzyme F258A, in 50 mM potassium phosphate buffer, pH 8.0, at 30°C); Trigonopsis variabilis [Komarova 2012]
- 2.05 mM-1 s-1 for (RS)-1-(4-chlorophenyl)-1-phenylmethanamine (mutant I230A/R283G, 30°C, pH 8.0); Sus scrofa [Yasukawa 2018]
- 2.1 mM-1 s-1 for D-tryptophan (at pH 7.0 and 25°C); Homo sapiens [Sacchi 2012]
- 2.38 mM-1 s-1 for D-arginine (pH 8, 55°C); Rasamsonia emersonii [Shimekake 2019]
- 2.4 mM-1 s-1 for D-phenylalanine (at pH 7.0 and 25°C); Homo sapiens [Sacchi 2012]
- 2.8 mM-1 s-1 for D-Asn (wild type enzyme, in 50 mM potassium phosphate buffer, pH 8.0, at 30°C); Trigonopsis variabilis [Komarova 2012]
- 21 mM-1 s-1 for D-Met (mutant enzyme F258Y, in 50 mM potassium phosphate buffer, pH 8.0, at 30°C); Trigonopsis variabilis [Komarova 2012]
- 21.93 mM-1 s-1 for D-proline (wild-type, pH 8.0, 25°C); Homo sapiens [Rachadech 2020]
- 2165 mM-1 s-1 for D-Ala (pH 8.3, 37°C, recombinant DAO); Caenorhabditis elegans [Katane 2010b]
- 22 mM-1 s-1 for D-Met (mutant enzyme F258A, in 50 mM potassium phosphate buffer, pH 8.0, at 30°C); Trigonopsis variabilis [Komarova 2012]
- 245 mM-1 s-1 for D-Leu (mutant enzyme F258S, in 50 mM potassium phosphate buffer, pH 8.0, at 30°C); Trigonopsis variabilis [Komarova 2012]
- 25 mM-1 s-1 for D-Leu (mutant enzyme F258Y, in 50 mM potassium phosphate buffer, pH 8.0, at 30°C); Trigonopsis variabilis [Komarova 2012]
- 258 mM-1 s-1 for D-methionine (recombinant mutant C108D, pH 7.5, 37°C); Trigonopsis variabilis [Mueller 2010]
- 269 mM-1 s-1 for D-Tyr (at pH 8.0 and 60°C); Rubrobacter xylanophilus [Takahashi 2014]
- 274 mM-1 s-1 for D-methionine (recombinant wild-type enzyme, pH 7.5, 37°C); Trigonopsis variabilis [Mueller 2010]
- 2802 mM-1 s-1 for D-Arg (pH 8.3, 37°C, recombinant DAO); Caenorhabditis elegans [Katane 2010b]
- 3.83 mM-1 s-1 for cephalosporin C (recombinant wild-type enzyme, pH 7.5, 22°C); Trigonopsis variabilis [Wong 2010]
- 334 mM-1 s-1 for D-Val (at pH 8.0 and 60°C); Rubrobacter xylanophilus [Takahashi 2014]
- 351 mM-1 s-1 for D-Phe (mutant enzyme F258S, in 50 mM potassium phosphate buffer, pH 8.0, at 30°C); Trigonopsis variabilis [Komarova 2012]
- 358 mM-1 s-1 for D-valine (pH 8, 55°C); Rasamsonia emersonii [Shimekake 2019]
- 37 mM-1 s-1 for D-Phe (mutant enzyme F258Y, in 50 mM potassium phosphate buffer, pH 8.0, at 30°C); Trigonopsis variabilis [Komarova 2012]
- 37.3 mM-1 s-1 for D-Leu (wild type enzyme, in 50 mM potassium phosphate buffer, pH 8.0, at 30°C); Trigonopsis variabilis [Komarova 2012]
- 4 mM-1 s-1 for D-alanine (at pH 7.0 and 25°C); Homo sapiens [Sacchi 2012]
- 4.67 mM-1 s-1 for D-serine (mutant P219L, pH 8.0, 25°C); Homo sapiens [Rachadech 2020]
- 41.47 mM-1 s-1 for D-proline (mutant P219L, pH 8.0, 25°C); Homo sapiens [Rachadech 2020]
- 442 mM-1 s-1 for D-Ile (at pH 8.0 and 60°C); Rubrobacter xylanophilus [Takahashi 2014]
- 49.7 mM-1 s-1 for D-alanine (free enzyme); Rhodotorula toruloides [Hsieh 2009]
- 490 mM-1 s-1 for D-Leu (at pH 8.0 and 60°C); Rubrobacter xylanophilus [Takahashi 2014]
- 5.9 mM-1 s-1 for D-Val (wild type enzyme, in 50 mM potassium phosphate buffer, pH 8.0, at 30°C); Trigonopsis variabilis [Komarova 2012]
- 50 mM-1 s-1 for D-Tyr (wild type enzyme, in 50 mM potassium phosphate buffer, pH 8.0, at 30°C); Trigonopsis variabilis [Komarova 2012]
- 521 mM-1 s-1 for D-His (pH 8.3, 37°C, recombinant DAO); Caenorhabditis elegans [Katane 2010b]
- 56 mM-1 s-1 for D-Leu (mutant enzyme F258A, in 50 mM potassium phosphate buffer, pH 8.0, at 30°C); Trigonopsis variabilis [Komarova 2012]
- 562 mM-1 s-1 for D-methionine (pH 8, 55°C); Rasamsonia emersonii [Shimekake 2019]
- 6.5 mM-1 s-1 for D-Ala (wild type enzyme, in 50 mM potassium phosphate buffer, pH 8.0, at 30°C); Trigonopsis variabilis [Komarova 2012]
- 6.75 mM-1 s-1 for D-Dopa (pH 8.5, 25°C); Homo sapiens [Murtas 2017]
- 67.3 mM-1 s-1 for D-Trp (mutant enzyme F258S, in 50 mM potassium phosphate buffer, pH 8.0, at 30°C); Trigonopsis variabilis [Komarova 2012]
- 69.9 mM-1 s-1 for D-alanine (pH 8, 55°C); Rasamsonia emersonii [Shimekake 2019]
- 7.49 mM-1 s-1 for D-glutamate (pH 8, 55°C); Rasamsonia emersonii [Shimekake 2019]
- 7.83 mM-1 s-1 for cephalosporin C (recombinant mutant F54Y, pH 7.5, 22°C); Trigonopsis variabilis [Wong 2010]
- 73.9 mM-1 s-1 for D-Phe (wild type enzyme, in 50 mM potassium phosphate buffer, pH 8.0, at 30°C); Trigonopsis variabilis [Komarova 2012]
- 75 mM-1 s-1 for D-Ser (pH 8.3, 37°C, recombinant DAO); Caenorhabditis elegans [Katane 2010b]
- 85.8 mM-1 s-1 for D-Tyr (mutant enzyme F258S, in 50 mM potassium phosphate buffer, pH 8.0, at 30°C); Trigonopsis variabilis [Komarova 2012]
- 86.5 mM-1 s-1 for D-Trp (wild type enzyme, in 50 mM potassium phosphate buffer, pH 8.0, at 30°C); Trigonopsis variabilis [Komarova 2012]
- 865 mM-1 s-1 for D-Phe (mutant enzyme F258A, in 50 mM potassium phosphate buffer, pH 8.0, at 30°C); Trigonopsis variabilis [Komarova 2012]
- 9.9 mM-1 s-1 for D-tyrosine (at pH 7.0 and 25°C); Homo sapiens [Sacchi 2012]
- 9215 mM-1 s-1 for D-Phe (pH 8.3, 37°C, recombinant DAO); Caenorhabditis elegans [Katane 2010b]

References:
[Sacchi 2002] Sacchi, S.; Lorenzi, S.; Molla, G.; Pilone, M.S.; Rossetti, C.; Pollegioni, L. Engineering the substrate specificity of D-amino-acid oxidase (2002), J. Biol. Chem., 277, 27510-27516.
[Pollegioni 1992] Pollegioni, L.; Falbo, A.; Pilone, M.S. Specificity and kinetics of Rhodotorula gracilis D-amino acid oxidase (1992), Biochim. Biophys. Acta, 1120, 11-16.
[Setoyama 2002] Setoyama, C.; Nishina,Y.; Tamaoki, H.; Mizutani, H.; Miyahara, I.; Hirotsu, K.; Shiga, K.; Miura, R. Effects of hydrogen bond in association with flavin and substrate in flavoenzyme D-amino acid oxidase. The catalytic and structural roles of gly313 and thr317 (2002), J. Biochem., 131, 59-69.
[Molla 2000] Molla, G.; Porrini, D.; Job, V.; Motteran, L.; Vegezzi, C.; Campaner, S.; Pilone, M.S.; Pollegioni, L. Role of arginine 285 in the active site of Rhodotorula gracilis D-amino acid oxidase. A site-directed mutagenesis study (2000), J. Biol. Chem., 275, 24715-24721.
[Pollegioni 1993a] Pollegioni, L.; Langkau, B.; Tischer, W.; Ghisla, S.; Pilone, M.S. Kinetic mechanism of D-amino acid oxidases from Rhodotorula gracilis and Trigonopsis variabilis (1993), J. Biol. Chem., 268, 13850-13857.
[Pollegioni 1994] Pollegioni, L.; Fukui, K.; Massey, V. Studies on the kinetic mechanism of pig kidney D-amino acid oxidase by site-directed mutagenesis of tyrosine 224 and tyrosine 228 (1994), J. Biol. Chem., 269, 31666-31673.
[Pilone 2000] Pilone, M.S. D-Amino acid oxidase: new findings (2000), Cell. Mol. Life Sci., 57, 1732-1747.
[Boselli 2004] Boselli, A.; Piubelli, L.; Molla, G.; Sacchi, S.; Pilone, M.S.; Ghisla, S.; Pollegioni, L. On the mechanism of Rhodotorula gracilis D-amino acid oxidase: role of the active site serine 335 (2004), Biochim. Biophys. Acta, 1702, 19-32.
[Pollegioni 2004] Pollegioni, L.; Caldinelli, L.; Molla, G.; Sacchi, S.; Pilone, M.S. Catalytic properties of D-amino acid oxidase in cephalosporin C bioconversion: a comparison between proteins from different sources (2004), Biotechnol. Prog., 20, 467-473.
[Sarower 2005] Sarower, M.G.; Okada, S.; Abe, H. Catalytic and structural characteristics of carp hepatopancreas D-amino acid oxidase expressed in Escherichia coli (2005), Comp. Biochem. Physiol. B, 140, 417-425.
[Boselli 2002] Boselli, A.; Sacchi, S.; Job, V.; Pilone, M.S.; Pollegioni, L. Role of tyrosine 238 in the active site of Rhodotorula gracilis D-amino acid oxidase. A site-directed mutagenesis study (2002), Eur. J. Biochem., 269, 4762-4771.
[Molla 2006] Molla, G.; Sacchi, S.; Bernasconi, M.; Pilone, M.S.; Fukui, K.; Polegioni, L. Characterization of human D-amino acid oxidase (2006), FEBS Lett., 580, 2358-2364.
[Setoyama 2006] Setoyama, C.; Nishina, Y.; Mizutani, H.; Miyahara, I.; Hirotsu, K.; Kamiya, N.; Shiga, K.; Miura, R. Engineering the substrate specificity of porcine kidney D-amino acid oxidase by mutagenesis of the active-site lid (2006), J. Biochem., 139, 873-879.
[Kawazoe 2006] Kawazoe, T.; Tsuge, H.; Pilone, M.S.; Fukui, K. Crystal structure of human D-amino acid oxidase: context-dependent variability of the backbone conformation of the VAAGL hydrophobic stretch located at the si-face of the flavin ring (2006), Protein Sci., 15, 2708-2717.
[Kawazoe 2007a] Kawazoe, T.; Tsuge, H.; Imagawa, T.; Aki, K.; Kuramitsu, S.; Fukui, K. Structural basis of D-DOPA oxidation by D-amino acid oxidase: altersodiumtive pathway for dopamine biosynthesis (2007), Biochem. Biophys. Res. Commun., 355, 385-391.
[Arroyo 2007] Arroyo, M.; Menendez, M.; Garcia, J.L.; Campillo, N.; Hormigo, D.; De la Mata, I.; Castillon, M.P.; Acebal, C. The role of cofactor binding in tryptophan accessibility and conformational stability of His-tagged D-amino acid oxidase from Trigonopsis variabilis (2007), Biochim. Biophys. Acta, 1774, 556-565.
[Boselli 2007] Boselli, A.; Piubelli, L.; Molla, G.; Pilone, M.S.; Pollegioni, L.; Sacchi, S. Investigating the role of active site residues of Rhodotorula gracilis D-amino acid oxidase on its substrate specificity (2007), Biochimie, 89, 360-368.
[Wang 2008a] Wang, S.J.; Yu, C.Y.; Lee, C.K.; Chern, M.K.; Kuan, I.C. Subunit fusion of two yeast D-amino acid oxidases enhances their thermostability and resistance to H2O2 (2008), Biotechnol. Lett., 30, 1415-1422.
[Wang 2008b] Wang, S.J.; Yu, C.Y.; Kuan, I.C. Stabilization of native and double D-amino acid oxidases from Rhodosporidium toruloides and Trigonopsis variabilis by immobilization on streptavidin-coated magnetic beads (2008), Biotechnol. Lett., 30, 1973-1981.
[Pollegioni 2007a] Pollegioni, L.; Piubelli, L.; Sacchi, S.; Pilone, M.S.; Molla, G. Physiological functions of D-amino acid oxidases: from yeast to humans (2007), Cell. Mol. Life Sci., 64, 1373-1394.
[Pollegioni 2007b] Pollegioni, L.; Sacchi, S.; Caldinelli, L.; Boselli, A.; Pilone, M.S.; Piubelli, L.; Molla, G. Engineering the properties of D-amino acid oxidases by a rational and a directed evolution approach (2007), Curr. Protein Pept. Sci., 8, 600-618.
[Kuan 2008] Kuan, I.; Liao, R.; Hsieh, H.; Chen, K.; Yu, C. Properties of Rhodotorula gracilis D-amino acid oxidase immobilized on magnetic beads through His-tag (2008), J. Biosci. Bioeng., 105, 110-115.
[Hsieh 2009] Hsieh, H.C.; Kuan, I.C.; Lee, S.L.; Tien, G.Y.; Wang, Y.J.; Yu, C.Y. Stabilization of D-amino acid oxidase from Rhodosporidium toruloides by immobilization onto magnetic nanoparticles (2009), Biotechnol. Lett., 31, 557-563.
[Rosini 2009] Rosini, E.; Pollegioni, L.; Ghisla, S.; Orru, R.; Molla, G. Optimization of D-amino acid oxidase for low substrate concentrations - towards a cancer enzyme therapy (2009), FEBS J., 276, 4921-4932.
[Mueller 2010] Mueller, M.; Kratzer, R.; Schiller, M.; Slavica, A.; Rechberger, G.; Kollroser, M.; Nidetzky, B. The role of Cys108 in Trigonopsis variabilis D-amino acid oxidase examined through chemical oxidation studies and point mutations C108S and C108D (2010), Biochim. Biophys. Acta, 1804, 1483-1491.
[Katane 2010b] Katane, M.; Saitoh, Y.; Seida, Y.; Sekine, M.; Furuchi, T.; Homma, H.; Chem. Biodivers. 7, 1424-1434 (2010) Comparative characterization of three D-aspartate oxidases and one D-amino acid oxidase from Caenorhabditis elegans
[Saam 2010] Saam, J.; Rosini, E.; Molla, G.; Schulten, K.; Pollegioni, L.; Ghisla, S. O2 reactivity of flavoproteins: dynamic access of dioxygen to the active site and role of a H+ relay system in D-amino acid oxidase (2010), J. Biol. Chem., 285, 24439-24446.
[Wong 2010] Wong, K.S.; Fong, W.P.; Tsang, P.W. A single Phe54Tyr substitution improves the catalytic activity and thermostability of Trigonopsis variabilis D-amino acid oxidase (2010), New Biotechnol., 27, 78-84.
[Sacchi 2012] Sacchi, S.; Caldinelli, L.; Cappelletti, P.; Pollegioni, L.; Molla, G. Structure-function relationships in human D-amino acid oxidase (2012), Amino Acids, 43, 1833-1850.
[Komarova 2012] Komarova, N.V.; Golubev, I.V.; Khoronenkova, S.V.; Chubar, T.A.; Tishkov, V.I.; Biochemistry 77, 1181-1189 (2012) Engineering of substrate specificity of D-amino acid oxidase from the yeast Trigonopsis variabilis: directed mutagenesis of Phe258 residue
[Frattini 2011] Frattini, L.F.; Piubelli, L.; Sacchi, S.; Molla, G.; Pollegioni, L. Is rat an appropriate animal model to study the involvement of D-serine catabolism in schizophrenia? Insights from characterization of D-amino acid oxidase (2011), FEBS J., 278, 4362-4373.
[Takahashi 2014] Takahashi, S.; Furukawara, M.; Omae, K.; Tadokoro, N.; Saito, Y.; Abe, K.; Kera, Y. A highly stable d-amino acid oxidase of the thermophilic bacterium Rubrobacter xylanophilus (2014), Appl. Environ. Microbiol., 80, 7219-7229 .
[Liu 2017] Liu, Q.; Chen, L.; Zhang, Z.; Du, B.; Xiao, Y.; Yang, K.; Gong, L.; Wu, L.; Li, X.; He, Y. pH-Dependent enantioselectivity of D-amino acid oxidase in aqueous solution (2017), Sci. Rep., 7, 2994 .
[Trimmer 2017] Trimmer, E.E.; Wanninayake, U.S.; Fitzpatrick, P.F. Mechanistic studies of an amine oxidase derived from D-amino acid oxidase (2017), Biochemistry, 56, 2024-2030 .
[Yasukawa 2018] Yasukawa, K.; Motojima, F.; Ono, A.; Asano, Y. Expansion of the substrate specificity of porcine kidney D-amino acid oxidase for S-stereoselective oxidation of 4-Cl-benzhydrylamine (2018), ChemCatChem, 10, 3500-3505 .
[Yasukawa 2020] Yasukawa, K.; Kawahara, N.; Motojima, F.; Nakano, S.; Asano, Y. Porcine kidney D-amino acid oxidase-derived R-amine oxidases with new substrate specificities (2020), Enzymes, 47, 117-136 .
[Murtas 2017] Murtas, G.; Sacchi, S.; Valentino, M.; Pollegioni, L. Biochemical properties of human D-amino acid oxidase (2017), Front. Mol. Biosci., 4, 88 .
[Rachadech 2020] Rachadech, W.; Kato, Y.; Abou El-Magd, R.M.; Shishido, Y.; Kim, S.H.; Sogabe, H.; Maita, N.; Yorita, K.; Fukui, K. P219L substitution in human D-amino acid oxidase impacts the ligand binding and catalytic efficiency (2020), J. Biochem., 168, 557-567 .
[Shimekake 2019] Shimekake, Y.; Furuichi, T.; Abe, K.; Kera, Y.; Takahashi, S. A novel thermostable D-amino acid oxidase of the thermophilic fungus Rasamsonia emersonii strain YA (2019), Sci. Rep., 9, 11948 .